PAQR4 (Homo sapiens): relations recorded in Comparative Toxicogenomics Database
This database curates links between chemicals and genes. Its gene-to-gene pairs are inferred by rule, often only because both genes are linked to the same chemical, so the cited papers may not show a direct effect.

PAQR4 has its expression controlled by PPARA [PMID 19710929].
PAQR4 is affected by (-)-demecolcine [PMID 23649840]; 17beta-estradiol [PMID 31614463]; 2,3,7,8-tetrachlorodibenzodioxine [PMID 22298810, 24680724]; N(alpha)-methyl-L-tryptophan [PMID 31054353]; S-(1,2-dichlorovinyl)-L-cysteine [PMID 35811015]; Vincristine [PMID 23649840]; acrylamide [PMID 32763439]; aflatoxin B1 [PMID 22100608]; aristolochic acid A [PMID 33212167]; benzo[a]pyrene [PMID 27901495, 32234424]; butan-1-ol [PMID 29432896]; cadmium atom [PMID 24376830]; cisplatin [PMID 27594783]; cobalt dichloride [PMID 19320972]; copper(II) sulfate [PMID 19549813]; cyclosporin A [PMID 25562108]; dioxygen [PMID 26516004]; doxorubicin [PMID 28608983, 29803840]; folic acid [PMID 21867686]; leflunomide [PMID 28988120]; lipopolysaccharide [PMID 35811015]; paracetamol [PMID 29067470, 33387578]; pirinixic acid [PMID 19710929]; silicon dioxide [PMID 25351596]; sodium arsenite [PMID 28595984, 34032870].
PAQR4 is affected by sunitinib [PMID 31533062]; urethane [PMID 28818685]; valproic acid [PMID 23527032, 25979313, 29154799].